superpathway of fatty acid biosynthesis I (E. coli)

27 reactions in ModelSEED biochemistry, ordered through shared intermediates.

1. acetyl-CoA:[acyl-carrier-protein] S-acetyltransferase (rxn05349): Acetyl-CoA + ACP <=> CoA + Acetyl-ACP. EC 2.3.1.179, 2.3.1.180, 2.3.1.38, 2.3.1.85, 2.3.1.86
2. Acyl-[acyl-carrier-protein]:malonyl-[acyl-carrier-protein] C-acyltransferase (decarboxylating) (rxn05347): Malonyl-acyl-carrierprotein- + Acetyl-ACP <=> CO2 + Acetoacetyl-ACP + ACP. EC 2.3.1.179, 2.3.1.180, 2.3.1.41, 2.3.1.85, 2.3.1.86
3. Malonyl-CoA:[acyl-carrier-protein] S-malonyltransferase (rxn05465): H+ + Malonyl-CoA + ACP <=> CoA + Malonyl-acyl-carrierprotein-. EC 2.3.1.39, 2.3.1.85, 2.3.1.86
4. FabH (rxn08766): Acetyl-CoA + Malonyl-acyl-carrierprotein- <=> CoA + CO2 + Acetoacetyl-ACP. EC 2.3.1.180
5. (3R)-3-Hydroxyacyl-[acyl-carrier-protein]:NADP+ oxidoreductase (rxn06237): NADP + (R)-3-Hydroxyacyl-[acyl-carrier protein] <=> NADPH + H+ + 3-Oxoacyl-[acyl-carrier protein]. EC 1.1.1.100
6. 3-Hydroxyacyl-[acyl-carrier protein] dehydratase (rxn17757): (R)-3-Hydroxyacyl-[acyl-carrier protein] <=> H2O + trans-2,3-Dehydroacyl-[acyl-carrier protein]. EC 4.2.1.-
7. beta-hydroxybutyryl acyl carrier protein dehydrase (rxn18935): Beta-3-hydroxybutyryl-ACPs <=> H2O + Crotonyl-ACPs. EC 4.2.1.58
8. (3R)-3-hydroxyoctanoyl-[acyl-carrier protein] hydro-lyase (oct-2-enoyl-[acyl-carrier protein]-forming) (rxn18936): 3-Hydroxy-octanoyl-ACPs <=> H2O + (2E)-Octenoyl-[acp]. EC 4.2.1.59
9. 2,3,4-saturated-fatty-acid-[acp] reductase (rxn19651): NAD + Saturated-Fatty-Acyl-ACPs <=> NADH + H+ + trans-2,3-Dehydroacyl-[acyl-carrier protein]. EC 1.3.1.9, 1.3.1.M3
10. 2,3,4-saturated fatty acyl-[ACP] dehydrogenase (rxn19653): NADP + Saturated-Fatty-Acyl-ACPs <=> NADPH + H+ + trans-2,3-Dehydroacyl-[acyl-carrier protein]. EC 1.3.1.10, 1.3.1.104
11. beta-hydroxydecanoyl thioester dehydrase (rxn19686): (R)-3-Hydroxydecanoyl-[acyl-carrier protein] <=> H2O + Trans-D2-decenoyl-ACPs. EC 4.2.1.60
12. beta-hydroxydecanoyl thioester dehydrase (rxn18982): Trans-D2-decenoyl-ACPs <=> Cis-delta-3-decenoyl-ACPs. EC 5.3.3.14
13. RXN0-2141.c (rxn26005): H+ + Malonyl-acyl-carrierprotein- + Cis-delta-3-decenoyl-ACPs <=> CO2 + ACP + a 3-oxo-cis-delta5-dodecenoyl-[acp]
14. RXN0-2142.c (rxn26006): NADPH + a 3-oxo-cis-delta5-dodecenoyl-[acp] <=> NADP + a 3-hydroxy cis delta5-dodecenoyl-[acp]. EC 1.1.1.100
15. RXN0-2144.c (rxn26007): a 3-hydroxy cis delta5-dodecenoyl-[acp] <=> H2O + H+ + Trans-D3-cis-D5-dodecenoyl-ACPs. EC 4.2.1.59
16. RXN0-2145.c (rxn26008): NADPH + Trans-D3-cis-D5-dodecenoyl-ACPs <=> NADP + H+ + Cis-Delta5-dodecenoyl-ACPs. EC 1.3.1.10
17. unnamed reaction (rxn46627): NAD + H+ + Cis-Delta5-dodecenoyl-ACPs <=> NADH + Trans-D3-cis-D5-dodecenoyl-ACPs
18. 3-oxo-cis-vaccenoyl-[acyl-carrier protein] reductase (rxn25661): NADP + R-3-hydroxy-cis-vaccenoyl-ACPs <=> NADPH + H+ + 3-oxo-cis-vaccenoyl-ACPs. EC 1.1.1.100
19. 3-hydroxy-cis-vaccenoyl-[acyl-carrier protein] dehydratase (rxn25662): R-3-hydroxy-cis-vaccenoyl-ACPs <=> H2O + a cis-vaccen-2-enoyl-[acp]. EC 4.2.1.61
20. 3-oxo-stearoyl-[acyl-carrier protein] reductase (rxn25718): NADP + R-3-hydroxystearoyl-ACPs <=> NADPH + H+ + 3-Oxostearoyl-[acp]. EC 1.1.1.100
21. 3-hydroxystearoyl-[acyl-carrier protein] dehydratase (rxn25719): R-3-hydroxystearoyl-ACPs <=> H2O + (2E)-Octadecenoyl-[acp]. EC 4.2.1.59
22. RXN0-5055.c (rxn26091): Acetyl-CoA + Carboxybiotin-BCCP <=> Malonyl-CoA + BCCP-dimers. EC 6.4.1.2
23. unnamed reaction (rxn40718): Acetyl-CoA + ACP <=> CoA. EC 2.3.1.38
24. unnamed reaction (rxn46596): Malonyl-CoA + ACP <=> CoA. EC 2.3.1.39
25. unnamed reaction (rxn46671): Acetyl-CoA + carboxybiotin-L-lysine-in-BCCP-dimers <=> Malonyl-CoA + biotin-L-lysine-in-BCCP-dimers. EC 2.1.3.15
26. malonyl-[acyl-carrier-protein] carboxy-lyase (rxn08861): Malonyl-acyl-carrierprotein- <=> CO2 + Acetyl-ACP. EC 2.3.1.-, 2.3.1.41, 4.1.1.-, 4.1.1.87
27. 3-oxoacyl-[acyl-carrier protein] synthase (rxn17770): Malonyl-acyl-carrierprotein- + Saturated-Fatty-Acyl-ACPs <=> CO2 + ACP + 3-Oxoacyl-[acyl-carrier protein]. EC 2.3.1.41

Classes: Fatty Acid Biosynthesis; Fatty Acid and Lipid Biosynthesis

Contains: (5Z)-dodecenoate biosynthesis I; fatty acid biosynthesis initiation I; fatty acid biosynthesis initiation II; fatty acid biosynthesis initiation III; fatty acid elongation -- saturated; superpathway of fatty acid biosynthesis initiation (E. coli); triclosan resistance